vWF interaction with collagen
Signed pathway graph from Reactome. Organism: Homo sapiens.

Collagen IV : vWF complex is a complex of VWF
GpIb-IX-V:vWF:Collagen IV is a complex of Collagen IV : vWF complex, GPIb-IX-V complex

Genes (1): VWF